Participants:
- anthocyanin A7 [cyanidin 3-O-[6-O-(p-coumaroyl)-2-O-(2-O-sinapoyl-β-D-xylosyl)-β-D-glucosyl]-5-O-β-D-glucoside]: CHEBI:192542; formula C52H54O26, charge 0; SMILES COc1cc(/C=C/C(=O)O[C@H]2[C@H](O[C@H]3[C@H](Oc4cc5c(O[C@@H]6O[C@H](CO)[C@@H](O)[C@H](O)[C@H]6O)cc([O-])cc5[o+]c4-c4ccc(O)c(O)c4)O[C@H](COC(=O)/C=C/c4ccc(O)cc4)[C@@H](O)[C@@H]3O)OC[C@@H](O)[C@@H]2O)cc(OC)c1O
- malonyl-CoA [malonyl-CoA(5−)]: CHEBI:57384; formula C24H33N7O19P3S, charge -5; SMILES CC(C)(COP(=O)([O-])OP(=O)([O-])OC[C@H]1O[C@@H](n2cnc3c(N)ncnc32)[C@H](O)[C@@H]1OP(=O)([O-])[O-])[C@@H](O)C(=O)NCCC(=O)NCCSC(=O)CC(=O)[O-]
- anthocyanin A9 [cyanidin 3-O-[6-O-(p-coumaroyl)-2-O-(2-O-sinapoyl-β-D-xylosyl)-β-D-glucosyl]-5-O-(6-O-malonyl-β-D-glucoside)(1−)]: CHEBI:192543; formula C55H55O29, charge -1; SMILES COc1cc(/C=C/C(=O)O[C@H]2[C@H](O[C@H]3[C@H](Oc4cc5c(O[C@@H]6O[C@H](COC(=O)CC(=O)[O-])[C@@H](O)[C@H](O)[C@H]6O)cc([O-])cc5[o+]c4-c4ccc(O)c(O)c4)O[C@H](COC(=O)/C=C/c4ccc(O)cc4)[C@@H](O)[C@@H]3O)OC[C@@H](O)[C@@H]2O)cc(OC)c1O
- CoA [coenzyme A(4−)]: CHEBI:57287; formula C21H32N7O16P3S, charge -4; SMILES CC(C)(COP(=O)([O-])OP(=O)([O-])OC[C@H]1O[C@@H](n2cnc3c(N)ncnc32)[C@H](O)[C@@H]1OP(=O)([O-])[O-])[C@@H](O)C(=O)NCCC(=O)NCCS
Reaction SMILES (left to right): COC1=CC(/C=C/C(=O)O[C@H]2[C@H](O[C@H]3[C@H](OC4=CC5=C(C=C([O-])C=C5O[C@@H]5O[C@H](CO)[C@@H](O)[C@H](O)[C@H]5O)[O+]=C4C4=CC(O)=C(O)C=C4)O[C@H](COC(=O)/C=C/C4=CC=C(O)C=C4)[C@@H](O)[C@@H]3O)OC[C@@H](O)[C@@H]2O)=CC(OC)=C1O.CC(C)(COP(=O)([O-])OP(=O)([O-])OC[C@H]1O[C@@H](N2C=NC3=C2N=CN=C3N)[C@H](O)[C@@H]1OP(=O)([O-])[O-])[C@@H](O)C(=O)NCCC(=O)NCCSC(=O)CC(=O)[O-]>>COC1=CC(/C=C/C(=O)O[C@H]2[C@H](O[C@H]3[C@H](OC4=CC5=C(C=C([O-])C=C5O[C@@H]5O[C@H](COC(=O)CC(=O)[O-])[C@@H](O)[C@H](O)[C@H]5O)[O+]=C4C4=CC(O)=C(O)C=C4)O[C@H](COC(=O)/C=C/C4=CC=C(O)C=C4)[C@@H](O)[C@@H]3O)OC[C@@H](O)[C@@H]2O)=CC(OC)=C1O.CC(C)(COP(=O)([O-])OP(=O)([O-])OC[C@H]1O[C@@H](N2C=NC3=C2N=CN=C3N)[C@H](O)[C@@H]1OP(=O)([O-])[O-])[C@@H](O)C(=O)NCCC(=O)NCCS
Status: approved, chemically balanced.

Enzymes curated in Swiss-Prot (1 proteins, 1 organisms):
- Arabidopsis thaliana (Mouse-ear cress): 5MAT, Malonyl-CoA:anthocyanidin 5-O-glucoside-6''-O-malonyltransferase (Q9LJB4; physiological direction left-to-right; experimental; PMID:17425720)

Literature: PMID:17425720

These participants make up RHEA:72875: anthocyanin A7 + malonyl-CoA = anthocyanin A9 + CoA
